Histone acetyltransferase KAT5 (gene KAT5, UniProt Q92993, HMDBP00036, locus 11q13); also called 60 kDa Tat-interactive protein, HIV-1 Tat interactive protein, Histone acetyltransferase HTATIP, Lysine acetyltransferase 5, Tip60, cPLA(2)-interacting protein

Organism: Homo sapiens
Type: enzyme
EC: 2.3.1.48, 2.3.1.-
Location: Nucleus; Cytoplasm; nucleolus; perinuclear region
General function: Involved in chromatin binding
Specific function: Catalytic subunit of the NuA4 histone acetyltransferase complex which is involved in transcriptional activation of select genes principally by acetylation of nucleosomal histones H4 and H2A. This modification may both alter nucleosome-DNA interactions and promote interaction of the modified histones with other proteins which positively regulate transcription. This complex may be required for the activation of transcriptional programs associated with oncogene and proto-oncogene mediated growth induction, tumor suppressor mediated growth arrest and replicative senescence, apoptosis, and DNA repair. NuA4 may also play a direct role in DNA repair when recruited to sites of DNA damage. Directly acetylates and activates ATM. In case of HIV-1 infection, interaction with the viral Tat protein leads to KAT5 polyubiquitination and targets it to degradation.
Domains: MOZ_SAS; (PF01853), Tudor-knot (PF11717)

Reactions
Acetyl-CoA+[histone] = Coenzyme A+acetyl-[histone] (experimental data)

Associated metabolites
Acetyl-CoA; Coenzyme A

Pathways
Human T-cell leukemia virus 1 infection (map05166)

Gene Ontology
Biological process: virus-host interaction; transcription, DNA-dependent; positive regulation of transcription, DNA-dependent; negative regulation of transcription from RNA polymerase II promoter; histone acetylation; positive regulation of transcription from RNA polymerase II promoter; double-strand break repair; androgen receptor signaling pathway; DNA damage response, signal transduction by p53 class mediator resulting in transcription of p21 class mediator; negative regulation of interleukin-2 production; regulation of growth
Cellular component: perinuclear region of cytoplasm; nucleolus; transcription factor complex; Piccolo NuA4 histone acetyltransferase complex
Component: organelle; membrane-bounded organelle; intracellular membrane-bounded organelle; nucleus; organelle part; intracellular organelle part; chromosomal part; chromatin
Function: binding; catalytic activity; transferase activity; transferase activity, transferring acyl groups; transferase activity, transferring acyl groups other than amino-acyl groups; chromatin binding
Molecular function: metal ion binding; transcription coactivator activity; histone acetyltransferase activity; androgen receptor binding
Process: cellular process; cellular component organization at cellular level; organelle organization; chromosome organization; chromatin organization; biological regulation; regulation of biological process; regulation of metabolic process; regulation of macromolecule metabolic process; regulation of gene expression; regulation of transcription; chromatin assembly or disassembly

References
PMID 15489334, PMID 19608861, PMID 18669648, PMID 8607265, PMID 11416127, PMID 12801643, PMID 12963728, PMID 10096020, PMID 10966108, PMID 11262386, PMID 11927554, PMID 12776177, PMID 12468530, PMID 12551922, PMID 15196461, PMID 15310756, PMID 15502158, PMID 14966270, PMID 15121871, PMID 15042092, PMID 16001085, PMID 16141325, PMID 16387653, PMID 18451177, PMID 17704809